Possible Homo sapiens genes, matched automatically to the figure's text: BMP15, BMP8A, GDF6, BMP7, BMP6, GREM1, NKX2-5, GDF3, BMP5, BMP4, BMP1, BMP2, SHH, GDF2, BMP8B, GDF5, SOX9, BMP10, GDF1, BMP3, GDF7

Caption: Model of the molecular pathways and their potential interactions involved during the development of the pyloric sphincter. Schematic representations of avian stomach (left panel) and the molecular pathways involved (right panel). The avian stomach can be divided in proventriculus (glandular stomach) and gizzard (muscular stomach). The pyloric sphincter is a highly conserved structure found in all vertebrates and anatomically separates the gizzard and the duodenum. Shh from epithelium induces Bmp4 expression in the adjacent mesenchyme, except in the gizzard where Bapx1 prevents Bmp4 expression. In the small intestine, Bmp4 activates the BMP signaling pathway in the mesoderm and endoderm (unpublished data). In the pyloric sphincter, Bmp4 is able to activate the expressions of Nkx2.5 and Sox9, which are both sufficient to induce pyloric epithelial phenotype through mesenchymal-epithelial signal modulation. Importantly, our data show that there is no cross-regulation between Sox9 and Nkx2.5 at the transcriptional level. SOX9 is able to control Gremlin expression in the pyloric sphincter mesenchyme. Gremlin, a diffusible factor, could modulate endodermal BMP pathway activation, in order to induce specific pyloric epithelium differentiation.
Paper: SOX9 specifies the pyloric sphincter epithelium through mesenchymal-epithelial signals. Brigitte Moniot, et al. Development. ;131(15):3795-3804. PMC2442161, Fig. 8
Pathway figure: The molecular pathways and their potential interactions involved during the development of the pyloric sphincter
